Caption: Adrenal steroid precursors and biosynthetic enzymes are shown for the mineralocorticoid pathway that synthesizes aldosterone and the glucocorticoid pathway that synthesizes cortisol. In the fetus and preterm infant in the absence of ACTH simulation, enzymes highlighted in grey have not been fully induced by cAMP-coupled hormone mediators and as such, have limited affinity for substrate in the fetal and extremely preterm adrenal.18,21 Enzymes with limited affinity include p450ssc, p450c11, and p450c17. Consequently, and in parallel to congenital enzyme deficiencies, steroid intermediates in bold, including 17-hydroxyprogesterone (17OHP4), 11-deoxycorticosterone, and corticosterone are increased in the fetus and preterm infant compared to term infant and adult adrenal, which converts pregnenolone to cortisol with >99% efficiency. 17OHP4 is the steroid intermediate measured in DBS for congenital adrenal hyperplasia newborn screening. 17OHP4 is elevated in preterm infants due to P450c11 insufficiency. Corticosterone is elevated due to P450c17 insufficiency
Paper: Elevation of corticosterone and 17OH progesterone in extremely preterm infants and clinical implications. Julie M. Kessel, et al. Pediatr Res. 2025 Aug 7;99(3). PMC13021513, F2
Pathway figure: Mineralocorticoid and glucocorticoid synthesis by the fetal/preterm adrenal
